Disruption, Microtubule dynamics leads to Disorganization, Meiotic Spindle
Key event relationship 715, AOP-Wiki
Upstream event: Disruption, Microtubule dynamics
Downstream event: Disorganization, Meiotic Spindle

Taxa (evidence): Homo sapiens (moderate), mouse (moderate)
Life stages: Adult (high)
Sex: Mixed (moderate)

Part of:
- Chemical binding to tubulin in oocytes leading to aneuploid offspring (AOP 106)

Description:
Spindle organization and function requires normal microtubule dynamics. When microtubule polymerization is affected (i.e., depolymerization), spindle organization and function is impaired.

Weight of evidence:
Moderate.

Biological plausibility:
The weight of evidence for this KER is moderate. Microtubule polymerization is critical for the appropriate functioning of the spindle. Mitotic and meiotic spindles differ in how they are assembled. In mitotic cells, spindle organization is controlled by centrioles [Walczak and Heald, 2008; Wadsworth et al., 2011; Wittman et al., 2011]. However, centrioles are absent in mammalian oocytes [Manandhar et al., 2005] and meiotic spindle is organized by multiple microtubule organizing centers (MTOCs). Gradually, MTOCs coalesce and surround the chromosomes and subsequently elongate in a typical barrel-shape bipolar spindle [Schuh and Ellenberg, 2007; Clift and Schuh, 2015], similar to the mitotic spindle. Assembly, elongation and function of the spindle requires proper microtubule dynamics. If microtubules become depolymerized, it affects the structural integrity of the spindle resulting in abnormal spindles that are characterized by reduction in microtubule density, loss of barrel shape, mono- or multi-polar spindle, and reduced distance between the poles [Ibanez et al., 2003; Shen et al., 2005; Eichenlaub-Ritter et al., 2007; Xu et al., 2012]. The normal biology underlying the critical role of proper microtubule polymerization for the appropriate structure and function of spindle is well established, and it is widely understood that chemicals that alter microtubule dynamics cause spindle disorganization [Manandhar et al., 2005; Schuh and Ellenberg, 2007].

Empirical evidence:
Several papers have explored the temporal and incidence relationship between microtubule depolymerization and appearance of spindle abnormalities, providing empirical evidence to support this KER in a variety of species. For example, Salmon et al. [1984] showed that within 20 seconds of colchicine or colcemid administration in sea urchin embryos, microtubule depolymerization occurs. This leads to spindle abnormalities at the same concentration that occurs a few minutes later. In Liu et al. [2010], in vitro culturing of human oocytes in the presence of 10 µM colchicine prevented microtubule polymerization and because of this, meiotic spindle did not form (i.e., exposure led to failure to progress to meiosis II supporting temporal concordance). Ibanez et al. [2003] showed that 1 µM colcemid caused microtubule depolymerization that led to smaller spindles and lower microtubule density in mouse oocytes within 15 minutes of exposure, demonstrating temporal and incidence concordance.

Uncertainties and inconsistencies:
There are not a lot of studies that have explored these two events within the same experiment. Thus, the empirical evidence is not based on a large number of papers. However, the papers that are available are of sound experimental design that address both time and incidence relationships, and span three species.

Known modulating factors:
Due to the heterogeneity of the experimental approaches used to measure dysruption of microtubule dynamics (KEupstream) and spindle disorganization (KEdownstream) it is not feasible to identify modulating factors acting in this KER.

Quantitative understanding:
Limited quantitative understanding. Data from Salmon et al. [1984] established a dose-response relationship for microtubule depolymerization in mitotic sea urchin embryo cells, but similar quantitative data are not available for spindle disorganization.

Response-response relationship:
There are detailed dose-response relationships for microtubule depolymerisation by tubulin binders obtained using acellular tubulin polymerization assays [Zavala et al., 1980; Hamel and Lin, 1981; Verdier-Pinard et al., 1998; Miller and Wilson, 2010]. The rate of depolymerisation has been also measured in whole mitotic cells of sea urchin embryos after microinjection of different doses of colchicine or colcemid, in the range 0.01-5 mM [Salmon et al., 1984]. Comparable data are not available for mammalian oocytes. In addition, no quantitative dose-response relationship has been obtained for spindle disorganization in oocytes treated with tubulin binding chemicals. This lack of data does not allow modelling a response-response relationship between disruption of microtubule dynamics (KEupstream) and spindle disorganization (KEdownstream).

Time scale:
In sea urchin embryo cells microinjected with colchicine concentrations equal to or higher than 0.1 mM, complete depolymerization of non-kinetochore spindle microtubules (KEupstream) is reached in about 20 seconds, corresponding to a depolymerization rate of about 180-992 dimers per second [Salmon et al., 1984]. The order of magnitude of these values corresponds to the fastest rates of tubulin dissociation reported in various acellular systems [Fan’ell et al., 1983]. However, possible modifying factors of the above rates are suggested in the cells (e.g., calcium concentration), conditions that are not reproducible in acellular systems.
In vitro exposure of mouse oocytes to 67 µM nocodazole causes a gradual disorganization of the spindle (KEdownstream), which is completed within 15 min [Xu et al., 2012]. In spite of the limited amount of data on the kinetics of spindle disorganization (KEdownstream) and the further limitation that dysruption of microtubule dynamics (KEupstream) and spindle disorganization (KEdownstream) were not analyzed in the same biological systems, it can be noted that the time-scale in the KEdownstream is coherent with the time-scale of the KEupstream.

Feedback loops:
To our knowledge, there are no feedback loops influencing this KER.

Taxonomic applicability:
Data were produced in sea urchins, mice and human eggs and embryos. This KER should be applicable to any eukaryotic organism.

References:
Clift D, Schuh M. 2015. A three-step MTOC fragmentation mechanism facilitate bipolar spindle assembly in mouse oocytes. Nat Commun 6:7217.
Eichenlaub-Ritter U, Winterscheidt U, Vogt E, Shen Y, Tinneberg HR, Sorensen R. 2007. 2-methoxyestradiol induces spindle aberrations, chromosome congression failure, and nondisjunction in mouse oocytes. Biol Reprod 76:784–793.
Fan'ell KW, Himes RH, Jordon MA,Wilson L. 1983. On the nonlinear relationship between the initial rates of dilution induced microtubule disassembly and the initial free subunit concentration. J Biol Chem 258:14148-14156.
Hamel E, Lin CM. 1981. Stabilization of the colchicine-binding activity of tubulin by organic acids. Biochim Biophys Acta 675:226-231.
Ibanez E, Albertini DF, Overstrom EW. 2003. Demecolcine-induced oocyte enucleation for somatic cell cloning: Coordination between cell-cycle egress, kinetics of cortical cytoskeletal interactions, and second polar body extrusion. Biol Reprod 68:1249–1258.
Liu S, Li Y, Feng HL, Yan JH, Li M, Ma SY, Chen ZJ. 2010. Dynamic modulation of cytoskeleton during in vitro maturation in human oocytes. Am J Obstet Gynecol 151:e1–7.
Manandhar G, Schatten H, Sutovsky P. 2005. Centrosome reduction during gametogenesis and its significance. Biol Reprod 72:2-13.
Miller HP, Wilson L. 2010. Chapter 1 - Preparation of Microtubule Protein and Purified Tubulin from Bovine Brain by Cycles of Assembly and Disassembly and Phosphocellulose Chromatography. In: Leslie W, John JC, editors. Methods Cell Biol: Academic Press. p 2-15.
Salmon ED, McKeel M, Hays T. 1984. Rapid rate of tubulin dissociation from microtubules in the mitotic spindle in vivo measured by blocking polymerization with colchicine. J Cell Biol 99:1066-1075.
Schuh M, Ellenberg J. 2007. Self-organization of MTOCs replaces centrosome function during acentrosomal spindle assembly in live mouse oocytes. Cell 130:484-498.
Shen Y, Betzendahl I, Sun F, Tinneberg HR, Eichenlaub-Ritter U. 2005. Non-invasive method to assess genotoxicity of nocodazole interfering with spindle formation in mammalian oocytes. Reprod Toxicol 19:459-471.
Verdier-Pinard P, Lai JY, Yoo HD, Yu J, Marquez B, Nagle DG, Nambu M, White JD, Falck JR, Gerwick WH, Day PW, Hamel E. 1998. Structure-activity analysis of the interaction of curacin A, the potent colchicine site antimitotic agent, with tubulin and effects of analogs on the growth of MCF-7 breast cancer cells. Mol Pharmacol 53:62-76.
Wadsworth P, Lee WL, Murata T, Baskin TI. 2011. Variations on a theme: spindle assembly in diverse cells. Protoplasma 248:439-446.
Walczak CE and R Heald. 2008. Mechanisms of mitotic spindle assembly and function. Int. Rev Cytol 265:111-158.
Wittman T, Hyman A, Desai A. 2011. The spindle: a dynamic assembly of microtubules and motors. Nat Cell Biol 3:e28-234.
Xu XL, Ma W, Zhu YB, Wang C, Wang BY, An N, An L, Liu Y, Wu ZH, Tian JH. 2012. The microtubule-associated protein ASPM regulates spindle assembly and meiotic progression in mouse oocytes. PLoS One 7:e49303.
Zavala F, Guenard D, Robin JP, Brown E. 1980. Structure--antitubulin activity relationship in steganacin congeners and analogues. Inhibition of tubulin polymerization in vitro by (+/-)-isodeoxypodophyllotoxin. J Med Chem 23:546-549.